SLC30A9: innate immunity interactions
Curated in InnateDB. Organism: Homo sapiens.

SLC30A9 interacts with ELAVL1 (physical association; SLC30A9 rna). anti bait coimmunoprecipitation, epithelial cell, cervical cancer cell line, PMID 19322201
SLC30A9 physically interacts with CCND1 (physical interaction; CCND1 dna). chromatin immunoprecipitation assays, epithelial cell, colonic cancer cell, PMID 17344318